Gene cluster studied by experiment.
Organism: Bacteroides oleiciplenus YIT 12058
Genome: NZ_JH992941.1, 1220565-1238669
Loci: HMPREF9447_RS12390-HMPREF9447_RS12435 (HMPREF9447_02525-HMPREF9447_02534)
Evidence: enzyme activity assay, liquid chromatography, high performance anion exchange chromatography, qRT-PCR,  crystallization
PMID: 33469030

Genes in order:

HMPREF9447_RS12390, 1-4089 (-): transcription factor, HTH_AraC,DBD-SUPERFAMILY + 0035607
HMPREF9447_RS12395, 4128-5459 (-): CAZyme, GH43_2 + CBM6
HMPREF9447_RS12400, 5559-8147 (-): CAZyme, GH3
HMPREF9447_RS12405, 8199-9251 (-): CAZyme, GH43_17
HMPREF9447_RS12410, 9301-9609 (-): hypothetical protein
HMPREF9447_RS12415, 9716-11167 (-): CAZyme, GH43_7 + GH43_7
HMPREF9447_RS12420, 11170-11868 (-): hypothetical protein
HMPREF9447_RS12425, 11897-13054 (-): CAZyme, CE1
HMPREF9447_RS12430, 13109-14908 (-): RagB/SusD family nutrient uptake outer membrane protein
HMPREF9447_RS12435, 14929-18105 (-): transporter, TC 1.B.14.6.1

The entry described above is arabinoxylan degradation locus of Bacteroides oleiciplenus YIT 12058 (PUL0645).